Gfo/Idh/MocA-like oxidoreductase domain containing
Organism: Homo sapiens
Source: HGNC, mainclass

Members (4):
BLVRA, DHDH, GFOD1, GFOD2